SYT7 (Homo sapiens): relations recorded in Comparative Toxicogenomics Database
Gene-to-gene relations here were derived automatically, often by joining two papers through a shared chemical. They need not mean that one gene acts on the other.

SYT7 has its expression controlled by NOG [PMID 27188386].
SYT7 is affected by 5-aza-2'-deoxycytidine [PMID 23300844]; Aflatoxin B2 alpha [PMID 30157460]; Arsenic [PMID 25304211]; Copper [PMID 20971185]; N(alpha)-methyl-L-tryptophan [PMID 31054353]; N-methyl-4-phenylpyridinium [PMID 24810058]; O-methyleugenol [PMID 32234424]; Resveratrol [PMID 23557933]; Rosiglitazone [PMID 25572481]; S-(1,2-dichlorovinyl)-L-cysteine [PMID 35811015]; aflatoxin B1 [PMID 27153756, 30157460]; aldehyde [PMID 25014914]; benzo[a]pyrene [PMID 27901495, 32234424]; beta-naphthoflavone [PMID 32858204]; bisphenol A [PMID 27685785]; butanal [PMID 26079696]; cadmium atom [PMID 24376830]; cisplatin [PMID 23300844]; dicrotophos [PMID 28302478]; dorsomorphin [PMID 27188386]; doxorubicin [PMID 29803840]; entinostat [PMID 27188386]; lead(0) [PMID 28903495]; lipopolysaccharide [PMID 35811015]; panobinostat [PMID 26272509, 27188386].
SYT7 is affected by paracetamol [PMID 22230336]; pentanal [PMID 26079696]; perfluorononanoic acid [PMID 32588087]; perfluorooctane-1-sulfonic acid [PMID 32588087]; perfluorooctanoic acid [PMID 32588087]; propanal [PMID 26079696]; sodium arsenite [PMID 29301061, 34032870]; sulforaphane [PMID 31838189]; sunitinib [PMID 31533062]; testosterone [PMID 33359661]; triclosan [PMID 30510588]; tris(2-butoxyethyl) phosphate [PMID 29024780]; troglitazone [PMID 25572481]; valproic acid [PMID 24383497, 25979313, 26272509, 27188386, 28001369, 29154799].